Urea degradation in Staphylococcus saprophyticus subsp. saprophyticus (strain ATCC 15305 / DSM 20229 / NCIMB 8711 / NCTC 7292 / S-41)

Class: Nitrogen metabolism

Sub-pathway: CO(2) and NH(3) from urea (urease route)
Step 1 of 1: Urease subunit gamma, gene ureA (SSP0265), UniProt Q4A0J3, EC 3.5.1.5
  urea + 2 H2O + H(+) = hydrogencarbonate + 2 NH4(+) [RHEA:20557] PMID:8042901
  Location: Cytoplasm
  Evidence for the pathway: by sequence model
Step 1 of 1: Urease subunit beta, gene ureB (SSP0264), UniProt Q4A0J4, EC 3.5.1.5
  urea + 2 H2O + H(+) = hydrogencarbonate + 2 NH4(+) [RHEA:20557] PMID:8042901
  Location: Cytoplasm
  Evidence for the pathway: by sequence model
Step 1 of 1: Urease subunit alpha, gene ureC (SSP0263), UniProt Q4A0J5, EC 3.5.1.5
  urea + 2 H2O + H(+) = hydrogencarbonate + 2 NH4(+) [RHEA:20557] PMID:8042901
  Cofactors: Ni cation
  Location: Cytoplasm
  Evidence for the pathway: by sequence model
